Possible Homo sapiens genes, matched automatically to the figure's text: IGF1R, CAV1, SRC, JUND
Possible Mus musculus genes, matched automatically to the figure's text: Igf1r, Cav1, Src, Jund

Caption: All proteins included in the schematic are disrupted in human or mouse spatial proteomics and IF. Molecular interactions and associations are assumed based on peer-reviewed literature
Paper: Spatial proteomics reveals recombinant human laminin-111 restores adhesion signaling to laminin-α2–deficient muscle. Hailey J. Hermann, et al. JCI Insight. 2025 Oct 16;10(22). PMC12643501, F11
Pathway figure: Molecular interactions between dysregulated spatial proteomics proteins’ biological processes and related pathways
